Organism: Pseudomonas putida (strain GB-1)

Sub-pathway: pyridoxine 5'-phosphate from D-erythrose 4-phosphate
Step 2 of 5: Erythronate-4-phosphate dehydrogenase, gene pdxB (PputGB1_1657), UniProt B0KGD9, EC 1.1.1.290
  4-phospho-D-erythronate + NAD(+) = (R)-3-hydroxy-2-oxo-4-phosphooxybutanoate + NADH + H(+) [RHEA:18829]
  Location: Cytoplasm
  Function: Catalyzes the oxidation of erythronate-4-phosphate to 3-hydroxy-2-oxo-4-phosphonooxybutanoate.
  Evidence for the pathway: by sequence model
Step 5 of 5: Pyridoxine 5'-phosphate synthase, gene pdxJ (PputGB1_4371), UniProt B0KV24, EC 2.6.99.2
  3-amino-2-oxopropyl phosphate + 1-deoxy-D-xylulose 5-phosphate = pyridoxine 5'-phosphate + phosphate + 2 H2O + H(+) [RHEA:15265]
  Location: Cytoplasm
  Function: Catalyzes the complicated ring closure reaction between the two acyclic compounds 1-deoxy-D-xylulose-5-phosphate (DXP) and 3-amino-2-oxopropyl phosphate (1-amino-acetone-3-phosphate or AAP) to form pyridoxine 5'-phosphate (PNP) and inorganic phosphate.
  Evidence for the pathway: by sequence model

Pathway: pyridoxine 5'-phosphate biosynthesis (cofactor biosynthesis) in Pseudomonas putida (strain GB-1).
